Molecular mechanism of autophagy with synthesis of cathepsin D
Enhanced Autophagy and Reduced Expression of Cathepsin D Are Related to Autophagic Cell Death in Epstein-Barr Virus-Associated Nasal Natural Killer/T-Cell Lymphomas: An Immunohistochemical Analysis of Beclin-1, LC3, Mitochondria (AE-1), and Cathepsin D in Nasopharyngeal Lymphomas. Kazuhisa Hasui, et al. Acta Histochem Cytochem. 2011 Jun 29;44(3):119-131. PMC3130144, F6

Schematic diagram of molecular mechanism of autophagy with synthesis of cathepsin D. Autophagy comprises an initiating stage from Tor to a complex formation that includes Atg1 in the endoplasmic reticulum; a vesicle nucleation stage with a complex including Atg6/beclin-1; vesicle elongation and autophagosome formation stage with membrane-bound LC3 and engulfing target organella; and an auto(phago)lysosome formation stage with activation of lysosome enzymes including cathepsin D. On the other hand, cathepsin D is synthesized in the rough endoplasmic reticulum, develops by adding glyocoproteins to itself in the Golgi apparatus and is stored in the lysosomes when the ATP-dependent H+ pump adds acidity to the lysosome content to activate cathepsin D. Some autolysosomes become endosomes when there is a connection to innate and adaptive immunity, and autolysosomes finally become residual bodies. The pharmacological functional analysis of autophagy is made possible by the inhibition of PI3K sending signals to Tor (the PI3K-Tor pathway) and of the ATP-dependent H+ pump adding acicidity to the lysosomal and autolysosomal contents (the activation of cathepsin D). Each or combined failures in the fusion of autophagosome and lysosome, in the degradation of content in the autolysosome, and in the activation of cathepsin D by ATP-dependent H+ pump induce autophagic cell death (ACD) with enlarged autophagosomes and autolysosomes.

Possible Homo sapiens genes, matched automatically to the figure's text: ATG14, UVRAG, ATG13, TLR3, TLR9, TLR7
